Organism: Neospora caninum Liverpool
Source: Library of Apicomplexan Metabolic Pathways (LAMP)

Enzymes:
- Long chain beta-keto reductase; EC Number: 1.1.1.330; Gene id: NCLIV_035250
- Fatty acyl-CoA reductase; EC Number: 1.2.1.-; Gene id: NCLIV_021430
- Long chain trans-2,3-enoyl-CoA reductase; EC Number: 1.3.1.93; Gene id: NCLIV_014950
- Elongase; EC Number: 2.3.1.199; Gene id: NCLIV_008210
- Elongase; EC Number: 2.3.1.199; Gene id: NCLIV_017540
- Elongase; EC Number: 2.3.1.199; Gene id: NCLIV_020350
- Diacylglycerol O-acyltransferase; EC Number: 2.3.1.20; Gene id: NCLIV_007300
- Diacylglycerol O-acyltransferase; EC Number: 2.3.1.20; Gene id: NCLIV_032680
- Diacylglycerol O-acyltransferase; EC Number: 2.3.1.20; Gene id: NCLIV_046590
- sterol-O-acyltransferase; EC Number: 2.3.1.26; Gene id: NCLIV_024240
- Fatty-acyl-CoA thioesterase I; EC Number: 3.1.2.2; Gene id: Missing in annotation
- Long chain 3-hydroxy acyl-CoA dehydratase; EC Number: 4.2.1.134; Gene id: NCLIV_055210
- Carbonic anhydrase; EC Number: 4.2.1.1; Gene id: NCLIV_006180
- Carbonic anhydrase; EC Number: 4.2.1.1; Gene id: NCLIV_026960
- Long-chain-fatty-acid-CoA-ligase; EC Number: 6.2.1.3; Gene id: NCLIV_006300
- Long-chain-fatty-acid-CoA-ligase; EC Number: 6.2.1.3; Gene id: NCLIV_018500
- Long-chain-fatty-acid-CoA-ligase; EC Number: 6.2.1.3; Gene id: NCLIV_054200
- Long-chain-fatty-acid-CoA-ligase; EC Number: 6.2.1.3; Gene id: NCLIV_054250
- Long-chain-fatty-acid-CoA-ligase; EC Number: 6.2.1.3; Gene id: NCLIV_063970
- Cytosolic acetyl-CoA carboxylase (ACCase2); EC Number: 6.3.4.14; 6.4.1.2; Gene id: NCLIV_061720
- Acyl-CoA binding protein; EC Number: none; Gene id: NCLIV_066640

The pathway described above is: Fatty acid elongation via elongase pathway of ER

There are two different types of fatty acid elongation takes place in different organisms. These elongation pathways use Coenzyme-A as acyl carrier rather than acyl carrier protein (ACP) of fatty acid synthesis systems FAS I and FAS II. The first type, mitochondrial fatty acid elongation is the reversal of fatty acid oxidation. This utilises acetyl-CoA as a substrate and extends the chain length of fatty acids with two carbons. This process acts mainly on acyl-CoA shorter than C16. The second process is the elongation pathway of endoplasmic reticulum, which is present in plants, mammals, yeast and other lower eukaryotes. This is a four-step reaction each catalysed by individual enzymes. These enzymes are beta-ketoacyl-CoA synthase, beta-ketoacyl-CoA reductase, beta-hydroxyacyl-CoA dehydratase and trans-2-enoyl-CoA reductase. This pathway mainly acts with acyl-CoA of chain length C16 or larger and important in the generation very long chain fatty acids. This process utilises malonyl-CoA rather than acetyl-CoA for chain elongation. The first enzyme which leads to condensation of malonyl-CoA with acyl-CoA (beta-ketoacyl-CoA synthase) is also called as elongase. There are three different genes which code for elongases in yeast and they have different substrate specificities. The substrate specificities of these enzymes ELO1, ELO2 and ELO3 are shorter saturated fatty acids (C14-C16), longer saturated & monounsaturated fatty acids and monounsaturated & polyunsaturated fatty acids respectively [1]. In contrast, Trypanosoma brucei have two elongase genes which has specificity to shorter fatty acids (ELO1 – C4 to C10 elongation and ELO2 – C10 to C14 elongation) [2].The orthologs of the three yeast elongase genes were identified in Plasmodium falciparum, Toxoplasma gondii and Neospora caninum and they might have similar substrate specificity to that of yeast. Although these genes are present in P. falciparum genome, fatty acid elongation pathway was not reconstructed in MPMP.
In addition to fatty acid elongation, fatty acid salvage has also been included to this pathway. The fatty acids salvaged from host with the action of acyl-CoA binding proteins (ACBP) can be converted to triacylglycerides and cholesterol ester with the action of ER-localised enzymes diacylglycerol O-acyltransferase (DGAT) and sterol O-acyltransferase respectively and can be stored in lipid bodies. There is strong biochemical evidence in P. falciparum and T. gondii to support the acquisition of fatty acids from host [3, 4].

Sources and fates of metabolites:
- substrate Fatty acid (upto C16), from Fatty acid biosynthesis in the apicoplast, Host
- product Long-chain Fatty acid, used in Phosphatidylethanolamine and phosphatidylserine metabolism, Fatty acid recycling and degradation
- substrate Acetyl-CoA, from Tricarboxylic acid (TCA) cycle, Fatty acid recycling and degradation, Leucine, isoleucine and valine metabolism, Pyruvate metabolism
- product Acyl-CoA, used in GPI anchor biosynthesis, Sphingomyelin and ceramide metabolism
- substrate Diacylglycerol, from Phosphatidylethanolamine and phosphatidylserine metabolism, Inositol phosphate metabolism
- product Triacylglycerol, used in Recycling of phospholipids, Storage in lipid bodies
- substrate Cholesterol, from Host
- product Cholesterol ester, used in Storage in lipid biodies
- substrate CoA, from Pantothenate and CoA biosynthesis
- product Alcohol, used in ?
